Regulon: AglR regulon
Organism: Mesorhizobium sp. BNC1
Source: RegPrecise 3
Regulator type: Transcription factor
Regulation mode: repressor
Size: 5 genes in 2 operons
Method: comparative genomics reconstruction; positions are relative to the first gene's start codon
Biological process: Alpha-glucosides utilization
Effector: Alpha-glucoside; Maltose; Trehalose; Sucrose
Regulator family: LacI
Regulator locus tag: Meso_2854
Regulog: AglR - Rhizobiales

Regulated operons:
- aglE-aglF-aglG-aglK. Site: TTCTCAAAGCGCTTTGAGCT at -105 (score 6.2). Genes: aglE (Meso_2855): Alpha-glucoside ABC transporter periplasmic sugar-binding protein; aglF (Meso_2856): Alpha-glucoside ABC transporter permease protein; aglG (Meso_2857): Alpha-glucoside ABC transporter permease protein; aglK (Meso_2858): Alpha-glucoside transport ATP-binding protein AglK.
- aglR. Site: AGCTCAAAGCGCTTTGAGAA at -127 (score 6.2). Genes: aglR (Meso_2854): Transcriptional regulator of alpha-glucoside utilization, LacI family.
